# bmrR regulon

Organism: Bacillus subtilis subsp. subtilis str. 168
Source: Abasy Atlas

Activated targets (2):
- bmr (BSU24010), multidrug resistance protein: weak evidence
- bmrR (BSU24020), MerR family transcriptional regulator: weak evidence

Regulator gene: BSU24020, transcriptional regulator (MerR family)
